Reaction: 3-mercaptopyruvate (CHEBI:57678) + hydrogen cyanide (CHEBI:18407) => hydron (CHEBI:15378) + pyruvate (CHEBI:15361) + thiocyanate (CHEBI:18022)

Mechanism proposal 1 (rating 3 of 3): The mechanism of the catalysis has been mostly presumed to be a double displacement via the ternary complex of 3MST, 3MP and thiophiles. Here, the nucleophilic cysteine residue abstracts the sulfur from the donor, forming the persulfide and the pyruvate product. This activated persulfide that transfers the sulfate to an acceptor.
Step 1. 
References: (PMID:12952945); (PMID:28079151)

Catalytic residues:
- Cys253 (Cys253 in PDB 1okg chain A, CATH 3.40.250.10), Css: proton shuttle (general acid/base)
- Asp61 (Asp61 in PDB 1okg chain A, CATH 3.40.250.10): electrostatic stabiliser
- His75 (His75 in PDB 1okg chain A, CATH 3.40.250.10): electrostatic stabiliser
- Ser255 (Ser255 in PDB 1okg chain A, CATH 3.40.250.10): electrostatic stabiliser, enhance reactivity

The enzyme is 3-mercaptopyruvate sulfurtransferase (EC 2.8.1.2), M-CSA entry 871. Reference protein: Q7K9G0.
Sulfurtransferases (EC 2.8.1.1–5) catalyze the transfer of sulfane sulfur from a donor molecule to a thiophilic acceptor. These enzymes are widely distributed in plants, animals, and bacteria and have been implicated in a wide range of biological processes. The archetypal sulfurtransferase is rhodanese, a thiosulfate: cyanide sulfurtransferase (TST) able to catalyse the transfer of the thiosulfate sulfur to cyanide in vitro. The related 3-mercaptopyruvate sulfurtransferase (3-mercaptopyruvate:cyanide sulfurtransferase (MST)), first discovered in rat liver, catalyses reactions similar to those catalysed by rhodanese, but uses 3-mercaptopyruvate in preference to thiosulfate as the donor in the two-step reaction.
